A human disease entry

Pathogens
* Hendra virus
* Nipah virus

Name of this disease: Henipavirus infection
KEGG disease H00391
Category: Viral infectious disease

Hendra virus and Nipah virus are members of a new genus, Henipavirus, in the emerging family Paramyxoviridae. They are bat-borne paramyxoviruses which are responsible for severe disease with high mortality rates (50-100%).

Subgroups
* Hendra virus infection
* Nipah virus infection

Classification
* Human diseases in ICD-11 classification > 01 Certain infectious or parasitic diseases > Certain zoonotic viral diseases > 1D63  Henipavirus encephalitis
* Genome-based classification of infectious diseases > Viral infections > Infections caused by -ssRNA viruses

Comment
* Vector: Pteropus bats (flying foxex)

Cross-references
* ICD-11: 1D63
* MeSH: D045464

References
* Marsh GA and Wang LF. Hendra and Nipah viruses: why are they so deadly? Curr Opin Virol 2:242-7 (2012) doi:10.1016/j.coviro.2012.03.006
* Vigant F and Lee B. Hendra and nipah infection: pathology, models and potential therapies. Infect Disord Drug Targets 11:315-36 (2011) doi:10.2174/187152611795768097
* Broder CC. Henipavirus outbreaks to antivirals: the current status of potential therapeutics. Curr Opin Virol 2:176-87 (2012) doi:10.1016/j.coviro.2012.02.016
